Pathway figure: Protective mechanism of levo‐tetrahydropalmatine against liver fibrosis
Paper: PPARγ/NF‐κB and TGF‐β1/Smad pathway are involved in the anti‐fibrotic effects of levo‐tetrahydropalmatine on liver fibrosis. Qiang Yu, et al. J Cell Mol Med. 2021 Feb;25(3):1645-1660. PMC7875896, F8
Candidate Homo sapiens genes, from OCR of the figure and alias matching: SMAD2, SMAD3, TIMP1, MMP2

Caption: Protective mechanism of levo‐tetrahydropalmatine against liver fibrosis. L‐THP up‐regulated PPARγ expression, leading to the inhibition of NF‐κB pathway. Inhibited NF‐κB down‐regulated the expression of TGF‐β1 and TGF‐β1/Smad pathway, suppressing HSCs activation, ECM synthesis and autophagy
